Reaction catalysed:
- [ThiS sulfur-carrier protein]-C-terminal-Gly-aminoethanethioate + 2-iminoacetate + 1-deoxy-D-xylulose 5-phosphate = [ThiS sulfur-carrier protein]-C-terminal Gly-Gly + 2-[(2R,5Z)-2-carboxy-4-methylthiazol-5(2H)-ylidene]ethyl phosphate + 2 H2O + H(+)
Rhea reactions: [ThiS sulfur-carrier protein]-C-terminal-Gly-aminoethanethioate + 2-iminoacetate + 1-deoxy-D-xylulose 5-phosphate = [ThiS sulfur-carrier protein]-C-terminal Gly-Gly + 2-[(2R,5Z)-2-carboxy-4-methylthiazol-5(2H)-ylidene]ethyl phosphate + 2 H2O + H(+) (RHEA:26297)
Cofactors recorded on its proteins: FAD (3)
Pathways recorded on its proteins:
- Cofactor biosynthesis; thiamine diphosphate biosynthesis (399)

Swiss-Prot proteins (399 in 398 organisms):
- Acaryochloris marina (strain MBIC 11017): thiG (B0C390)
- Acetivibrio thermocellus (strain ATCC 27405 / DSM 1237 / JCM 9322 / NBRC 103400 / NCIMB 10682 / NRRL B-4536 / VPI 7372) (Clostridium thermocellum): thiG (A3DD04)
- Acidithiobacillus ferrooxidans (strain ATCC 23270 / DSM 14882 / CIP 104768 / NCIMB 8455) (Ferrobacillus ferrooxidans (strain ATCC 23270)): thiG (B7J5U0)
- Acidithiobacillus ferrooxidans (strain ATCC 53993 / BNL-5-31) (Leptospirillum ferrooxidans (ATCC 53993)): thiG (B5ENK9)
- Acinetobacter baumannii (strain AB0057): thiG (B7I2M9)
- Acinetobacter baumannii (strain AB307-0294): thiG (B7GZV4)
- Acinetobacter baumannii (strain ACICU): thiG (B2HUU9)
- Acinetobacter baumannii (strain ATCC 17978 / DSM 105126 / CIP 53.77 / LMG 1025 / NCDC KC755 / 5377): thiG (A3M6Z4)
- Acinetobacter baumannii (strain AYE): thiG (B0V876)
- Acinetobacter baumannii (strain SDF): thiG (B0VKA4)
- Acinetobacter baylyi (strain ATCC 33305 / BD413 / ADP1): thiG (Q6FCN1)
- Aeromonas salmonicida (strain A449): thiG (A4SSI2)
- Agrobacterium fabrum (strain C58 / ATCC 33970) (Agrobacterium tumefaciens (strain C58)): thiG (Q8UCD2)
- Aliarcobacter butzleri (strain RM4018) (Arcobacter butzleri): thiG (A8ER78)
- Aliivibrio fischeri (strain ATCC 700601 / ES114) (Vibrio fischeri): thiG (Q5E8W6)
- Aliivibrio fischeri (strain MJ11) (Vibrio fischeri): thiG (B5FF70)
- Aliivibrio salmonicida (strain LFI1238) (Vibrio salmonicida (strain LFI1238)): thiG (B6EGV5)
- Alkalilimnicola ehrlichii (strain ATCC BAA-1101 / DSM 17681 / MLHE-1): thiG (Q0ACP4)
- Alkaliphilus metalliredigens (strain QYMF): thiG (A6TVU7)
- Alteromonas mediterranea (strain DSM 17117 / CIP 110805 / LMG 28347 / Deep ecotype): thiG (B4S2W0)
- Anaeromyxobacter dehalogenans (strain 2CP-C): thiG (Q2IKW1)
- Anaeromyxobacter dehalogenans (strain ATCC BAA-258 / DSM 21875 / 2CP-1): thiG (B8JH75)
- Anaeromyxobacter sp. (strain Fw109-5): thiG (A7HA08)
- Anaeromyxobacter sp. (strain K): thiG (B4UIG2)
- Anoxybacillus flavithermus (strain DSM 21510 / WK1): thiG (B7GEY2)
- Aquifex aeolicus (strain VF5): thiG (O67926)
- Aromatoleum aromaticum (strain DSM 19018 / LMG 30748 / EbN1) (Azoarcus sp. (strain EbN1)): thiG (Q5P5J1)
- Azoarcus olearius: thiG (A1KCM9)
- Azorhizobium caulinodans (strain ATCC 43989 / DSM 5975 / JCM 20966 / LMG 6465 / NBRC 14845 / NCIMB 13405 / ORS 571): thiG (A8IEY6)
- Azotobacter vinelandii (strain DJ / ATCC BAA-1303): thiG (C1DI61)
- Bacillus anthracis: thiG (Q81UX4)
- Bacillus anthracis (strain A0248): thiG (C3P0L4)
- Bacillus anthracis (strain CDC 684 / NRRL 3495): thiG (C3LFA6)
- Bacillus cereus (strain 03BB102): thiG (C1EYJ3)
- Bacillus cereus (strain AH187): thiG (B7HWF4)
- Bacillus cereus (strain AH820): thiG (B7JRB1)
- Bacillus cereus (strain ATCC 10987 / NRS 248): thiG (Q73DB1)
- Bacillus cereus (strain ATCC 14579 / DSM 31 / CCUG 7414 / JCM 2152 / NBRC 15305 / NCIMB 9373 / NCTC 2599 / NRRL B-3711): thiG (Q81HQ5)
- Bacillus cereus (strain B4264): thiG (B7HDF2)
- Bacillus cereus (strain G9842): thiG (B7IY02)
- Bacillus cereus (strain Q1): thiG (B9J523)
- Bacillus cereus (strain ZK / E33L): thiG (Q63FR5)
- Bacillus cytotoxicus (strain DSM 22905 / CIP 110041 / 391-98 / NVH 391-98): thiG (A7GLF8)
- Bacillus licheniformis (strain ATCC 14580 / DSM 13 / JCM 2505 / CCUG 7422 / NBRC 12200 / NCIMB 9375 / NCTC 10341 / NRRL NRS-1264 / Gibson 46): thiG (Q65L94)
- Bacillus mycoides (strain KBAB4) (Bacillus weihenstephanensis): thiG (A9VFL4)
- Bacillus pumilus (strain SAFR-032): thiG (A8FC15)
- Bacillus subtilis (strain 168): thiG (O31618)
- Bacillus thuringiensis (strain Al Hakam): thiG (A0RA08)
- Bacillus thuringiensis subsp. konkukian (strain 97-27): thiG (Q6HN84)
- Bacillus velezensis (strain DSM 23117 / BGSC 10A6 / LMG 26770 / FZB42) (Bacillus amyloliquefaciens subsp. plantarum): thiG (A7Z3F8)
- Bacteroides fragilis (strain ATCC 25285 / DSM 2151 / CCUG 4856 / JCM 11019 / LMG 10263 / NCTC 9343 / Onslow / VPI 2553 / EN-2): thiG (Q5LCA6)
- Bacteroides fragilis (strain YCH46): thiG (Q64TA0)
- Bacteroides thetaiotaomicron (strain ATCC 29148 / DSM 2079 / JCM 5827 / CCUG 10774 / NCTC 10582 / VPI-5482 / E50): thiG (Q8AA14)
- Bartonella bacilliformis (strain ATCC 35685 / KC583 / Herrer 020/F12,63): thiG (A1US08)
- Bartonella henselae (strain ATCC 49882 / DSM 28221 / CCUG 30454 / Houston 1) (Rochalimaea henselae): thiG (Q6G480)
- Bartonella quintana (strain Toulouse) (Rochalimaea quintana): thiG (Q6G0A2)
- Bartonella tribocorum (strain DSM 28219 / CCUG 45778 / CIP 105476 / IBS 506): thiG (A9IRH0)
- Baumannia cicadellinicola subsp. Homalodisca coagulata: thiG (Q1LU41)
- Bifidobacterium longum (strain NCC 2705): thiG (Q8G5F6)
- Bordetella avium (strain 197N): thiG (Q2KUI1)
- Bordetella bronchiseptica (strain ATCC BAA-588 / NCTC 13252 / RB50) (Alcaligenes bronchisepticus): thiG (Q7WF21)
- Bordetella parapertussis (strain 12822 / ATCC BAA-587 / NCTC 13253): thiG (Q7W3P5)
- Bordetella pertussis (strain Tohama I / ATCC BAA-589 / NCTC 13251): thiG (Q7VTE5)
- Bradyrhizobium diazoefficiens (strain JCM 10833 / BCRC 13528 / IAM 13628 / NBRC 14792 / USDA 110): thiG (Q89FP2)
- Bradyrhizobium sp. (strain BTAi1 / ATCC BAA-1182): thiG (A5EPQ3)
- Bradyrhizobium sp. (strain ORS 278): thiG (A4YZQ4)
- Brucella abortus (strain 2308): thiG (Q2YP58)
- Brucella abortus (strain S19): thiG (B2S8J9)
- Brucella abortus biovar 1 (strain 9-941): thiG (Q57FG5)
- Brucella anthropi (strain ATCC 49188 / DSM 6882 / CCUG 24695 / JCM 21032 / LMG 3331 / NBRC 15819 / NCTC 12168 / Alc 37) (Ochrobactrum anthropi): thiG (A6WVK9)
- Brucella canis (strain ATCC 23365 / NCTC 10854 / RM-666): thiG (A9M7F3)
- Brucella melitensis biotype 1 (strain ATCC 23456 / CCUG 17765 / NCTC 10094 / 16M): thiG (Q8YEZ2)
- Brucella melitensis biotype 2 (strain ATCC 23457): thiG (C0RGR3)
- Brucella ovis (strain ATCC 25840 / 63/290 / NCTC 10512): thiG (A5VNE4)
- Brucella suis (strain ATCC 23445 / NCTC 10510): thiG (B0CJ70)
- Brucella suis biovar 1 (strain 1330): thiG (Q8G2U9)
- Burkholderia lata (strain ATCC 17760 / DSM 23089 / LMG 22485 / NCIMB 9086 / R18194 / 383): thiG (Q39KA4)
- Burkholderia mallei (strain ATCC 23344): thiG (Q62GC6)
- Burkholderia pseudomallei (strain 1710b): thiG (Q3JMY2)
- Burkholderia pseudomallei (strain K96243): thiG (Q63Q73)
- Burkholderia thailandensis (strain ATCC 700388 / DSM 13276 / CCUG 48851 / CIP 106301 / E264): thiG (Q2SU89)
- Campylobacter jejuni (strain RM1221): thiG (Q5HU56)
- Campylobacter jejuni subsp. doylei (strain ATCC BAA-1458 / RM4099 / 269.97): thiG (A7H2Z6)
- Campylobacter jejuni subsp. jejuni serotype O:2 (strain ATCC 700819 / NCTC 11168): thiG (Q9PNP6)
- Campylobacter jejuni subsp. jejuni serotype O:23/36 (strain 81-176): thiG (A1W035)
- Campylobacter jejuni subsp. jejuni serotype O:6 (strain 81116 / NCTC 11828): thiG (A8FM94)
- Caulobacter sp. (strain K31): thiG (B0SXB0)
- Caulobacter vibrioides (strain ATCC 19089 / CIP 103742 / CB 15) (Caulobacter crescentus): thiG (Q9A746)
- Caulobacter vibrioides (strain NA1000 / CB15N) (Caulobacter crescentus): thiG (B8GWN0)
- Cellvibrio japonicus (strain Ueda107) (Pseudomonas fluorescens subsp. cellulosa): thiG (B3PIG8)
- Chlorobaculum parvum (strain DSM 263 / NCIMB 8327) (Chlorobium vibrioforme subsp. thiosulfatophilum): thiG (B3QMD7)
- Chlorobaculum tepidum (strain ATCC 49652 / DSM 12025 / NBRC 103806 / TLS) (Chlorobium tepidum): thiG (Q8KEJ1)
- Chlorobium chlorochromatii (strain CaD3): thiG (Q3AR47)
- Chlorobium limicola (strain DSM 245 / NBRC 103803 / 6330): thiG (B3EH68)
- Chlorobium phaeobacteroides (strain BS1): thiG (B3EK52)
- Chlorobium phaeobacteroides (strain DSM 266 / SMG 266 / 2430): thiG (A1BEF7)
- Chlorobium phaeovibrioides (strain DSM 265 / 1930) (Prosthecochloris vibrioformis (strain DSM 265)): thiG (A4SFW2)
- Chloroherpeton thalassium (strain ATCC 35110 / GB-78): thiG (B3QUZ7)
- Chromobacterium violaceum (strain ATCC 12472 / DSM 30191 / JCM 1249 / CCUG 213 / NBRC 12614 / NCIMB 9131 / NCTC 9757 / MK): thiG (Q7NRL4)
- Citrifermentans bemidjiense (strain ATCC BAA-1014 / DSM 16622 / JCM 12645 / Bem) (Geobacter bemidjiensis): thiG (B5ED95)
- Citrobacter koseri (strain ATCC BAA-895 / CDC 4225-83 / SGSC4696): thiG (A8AKT3)
- Clostridioides difficile (strain 630) (Peptoclostridium difficile): thiG (Q186R1)
- Clostridium acetobutylicum (strain ATCC 824 / DSM 792 / JCM 1419 / IAM 19013 / LMG 5710 / NBRC 13948 / NRRL B-527 / VKM B-1787 / 2291 / W): thiG (P58262)
- Clostridium beijerinckii (strain ATCC 51743 / NCIMB 8052) (Clostridium acetobutylicum): thiG (A6LTL5)
- Clostridium kluyveri (strain ATCC 8527 / DSM 555 / NBRC 12016 / NCIMB 10680 / K1): thiG (A5N8P8)
- Clostridium perfringens (strain 13 / Type A): thiG (Q8XK02)
- Clostridium perfringens (strain ATCC 13124 / DSM 756 / JCM 1290 / NCIMB 6125 / NCTC 8237 / Type A): thiG (Q0TQ02)
- Clostridium perfringens (strain SM101 / Type A): thiG (Q0SSM0)
- Clostridium tetani (strain Massachusetts / E88): thiG (Q893R2)
- Colwellia psychrerythraea (strain 34H / ATCC BAA-681) (Vibrio psychroerythus): thiG (Q48A93)
- Corynebacterium aurimucosum (strain ATCC 700975 / DSM 44827 / CIP 107346 / CN-1) (Corynebacterium nigricans): thiG (C3PH66)
- Corynebacterium diphtheriae (strain ATCC 700971 / NCTC 13129 / Biotype gravis): thiG (Q6NKI6)
- Corynebacterium efficiens (strain DSM 44549 / YS-314 / AJ 12310 / JCM 11189 / NBRC 100395): thiG (Q8FP52)
- Corynebacterium glutamicum (strain ATCC 13032 / DSM 20300 / JCM 1318 / BCRC 11384 / CCUG 27702 / LMG 3730 / NBRC 12168 / NCIMB 10025 / NRRL B-2784 / 534): thiG (Q8NNY6)
- Corynebacterium glutamicum (strain R): thiG (A4QFA8)
- Corynebacterium jeikeium (strain K411): thiG (Q4JVZ5)
- Corynebacterium urealyticum (strain ATCC 43042 / DSM 7109): thiG (B1VH27)
- Coxiella burnetii (strain CbuG_Q212) (Coxiella burnetii (strain Q212)): thiG (B6J1X5)
- Coxiella burnetii (strain CbuK_Q154) (Coxiella burnetii (strain Q154)): thiG (B6J5W6)
- Coxiella burnetii (strain Dugway 5J108-111): thiG (A9KGN4)
- Coxiella burnetii (strain RSA 331 / Henzerling II): thiG (A9NB65)
- Coxiella burnetii (strain RSA 493 / Nine Mile phase I): thiG (Q83EI7)
- Cronobacter sakazakii (strain ATCC BAA-894) (Enterobacter sakazakii): thiG (A7MQQ2)
- Cupriavidus metallidurans (strain ATCC 43123 / DSM 2839 / NBRC 102507 / CH34) (Ralstonia metallidurans): thiG (Q1LS25)
- Cupriavidus necator (strain ATCC 17699 / DSM 428 / KCTC 22496 / NCIMB 10442 / H16 / Stanier 337) (Ralstonia eutropha): thiG (Q0KF31)
- Cupriavidus pinatubonensis (strain JMP 134 / LMG 1197) (Cupriavidus necator (strain JMP 134)): thiG (Q476U3)
- Cupriavidus taiwanensis (strain DSM 17343 / BCRC 17206 / CCUG 44338 / CIP 107171 / LMG 19424 / R1) (Ralstonia taiwanensis (strain LMG 19424)): thiG (B2AGF6)
- Cutibacterium acnes (strain DSM 16379 / KPA171202) (Propionibacterium acnes): thiG (Q6AAE4)
- Cyanidioschyzon merolae (strain NIES-3377 / 10D) (Unicellular red alga): thiG (Q85G31)
- Cyanidium caldarium (Red alga): thiG (O19915)
- Cytophaga hutchinsonii (strain ATCC 33406 / DSM 1761 / CIP 103989 / NBRC 15051 / NCIMB 9469 / D465): thiG (Q11YI1)
- Dechloromonas aromatica (strain RCB): thiG (Q478Z2)
- Deinococcus geothermalis (strain DSM 11300 / CIP 105573 / AG-3a): thiG (Q1IX18)
- Deinococcus radiodurans (strain ATCC 13939 / DSM 20539 / JCM 16871 / CCUG 27074 / LMG 4051 / NBRC 15346 / NCIMB 9279 / VKM B-1422 / R1): thiG (Q9RYY1)
- Desulforamulus reducens (strain ATCC BAA-1160 / DSM 100696 / MI-1) (Desulfotomaculum reducens): thiG (A4J0M0)
- Desulfotalea psychrophila (strain LSv54 / DSM 12343): thiG (Q6AMF7)
- Ectopseudomonas mendocina (strain ymp) (Pseudomonas mendocina): thiG (A4XZZ8)
- Ehrlichia sennetsu (strain ATCC VR-367 / Miyayama) (Neorickettsia sennetsu): thiG (Q2GDS9)
- Emiliania huxleyi (Coccolithophore) (Pontosphaera huxleyi): thiG (Q4G387)
- Enterobacter sp. (strain 638): thiG (A4W5B3)
- Erwinia amylovora (Fire blight bacteria): thiG (Q9F812)
- Erwinia pyrifoliae (strain DSM 12162 / Ep1/96): thiG (Q8GEI4)
- Erwinia tasmaniensis (strain DSM 17950 / CFBP 7177 / CIP 109463 / NCPPB 4357 / Et1/99): thiG (B2VD79)
- Escherichia coli (strain 55989 / EAEC): thiG (B7LA84)
- Escherichia coli (strain ATCC 8739 / DSM 1576 / NBRC 3972 / NCIMB 8545 / WDCM 00012 / Crooks): thiG (B1IUQ7)
- Escherichia coli (strain K12 / DH10B): thiG (B1XBZ3)
- Escherichia coli (strain K12 / MC4100 / BW2952): thiG (C5A0T1)
- Escherichia coli (strain K12): thiG (P30139)
- Escherichia coli (strain SE11): thiG (B6I5K1)
- Escherichia coli O127:H6 (strain E2348/69 / EPEC): thiG (B7UPE5)
- Escherichia coli O139:H28 (strain E24377A / ETEC): thiG (A7ZUK5)
- Escherichia coli O157:H7: thiG (P58263)
- Escherichia coli O17:K52:H18 (strain UMN026 / ExPEC): thiG (B7NFT1)
- Escherichia coli O45:K1 (strain S88 / ExPEC): thiG (B7MIX6)
- Escherichia coli O6:H1 (strain CFT073 / ATCC 700928 / UPEC): thiG (Q8FB81)
- Escherichia coli O6:K15:H31 (strain 536 / UPEC): thiG (Q0TA75)
- Escherichia coli O7:K1 (strain IAI39 / ExPEC): thiG (B7NRS3)
- Escherichia coli O8 (strain IAI1): thiG (B7M738)
- Escherichia coli O81 (strain ED1a): thiG (B7N2J2)
- Escherichia coli O9:H4 (strain HS): thiG (A8A790)
- Escherichia fergusonii (strain ATCC 35469 / DSM 13698 / CCUG 18766 / IAM 14443 / JCM 21226 / LMG 7866 / NBRC 102419 / NCTC 12128 / CDC 0568-73): thiG (B7LUL2)
- Exiguobacterium artemiae (strain DSM 17290 / CCUG 55495 / CIP 109462 / JCM 13490 / 255-15) (Exiguobacterium sibiricum): thiG (B1YES2)
- Flavobacterium psychrophilum (strain ATCC 49511 / DSM 21280 / CIP 103535 / JIP02/86): thiG (A6GWS0)
- Frankia casuarinae (strain DSM 45818 / CECT 9043 / HFP020203 / CcI3): thiG (Q2J8F9)
- Fusobacterium nucleatum subsp. nucleatum (strain ATCC 25586 / DSM 15643 / BCRC 10681 / CIP 101130 / JCM 8532 / KCTC 2640 / LMG 13131 / VPI 4355): thiG (Q8RI63)
- Geobacillus kaustophilus (strain HTA426): thiG (Q5L2C0)
- Geobacillus sp. (strain WCH70): thiG (C5D6J1)
- Geobacillus thermodenitrificans (strain NG80-2): thiG (A4IKR6)
- Geobacter metallireducens (strain ATCC 53774 / DSM 7210 / GS-15): thiG (Q39RH2)
- Geobacter sp. (strain M21): thiG (C6E0C4)
- Geobacter sulfurreducens (strain ATCC 51573 / DSM 12127 / PCA): thiG (Q74FL9)
- Geotalea uraniireducens (strain Rf4) (Geobacter uraniireducens): thiG (A5G7P4)
- Gillisella ampelina (strain ATCC BAA-846 / DSM 112012 / S4) (Agrobacterium vitis): thiG (B9K256)
- Gloeobacter violaceus (strain ATCC 29082 / PCC 7421): thiG (Q7NJM5)
- Gluconacetobacter diazotrophicus (strain ATCC 49037 / DSM 5601 / CCUG 37298 / CIP 103539 / LMG 7603 / PAl5): thiG (A9HI56)
- Gluconobacter oxydans (strain 621H) (Gluconobacter suboxydans): thiG (Q5FNT5)
- Gracilaria tenuistipitata var. liui (Red alga): thiG (Q6B924)
- Hahella chejuensis (strain KCTC 2396): thiG (Q2SQL5)
- Halalkalibacterium halodurans (strain ATCC BAA-125 / DSM 18197 / FERM 7344 / JCM 9153 / C-125) (Bacillus halodurans): thiG (Q9KCY6)
- Helicobacter hepaticus (strain ATCC 51449 / 3B1): thiG (Q7VF28)
- Heliobacterium modesticaldum (strain ATCC 51547 / Ice1): thiG (B0TG92)
- Hydrogenovibrio crunogenus (strain DSM 25203 / XCL-2) (Thiomicrospira crunogena): thiG (Q31JD2)
- Idiomarina loihiensis (strain ATCC BAA-735 / DSM 15497 / L2-TR): thiG (Q5R146)
- Klebsiella pneumoniae subsp. pneumoniae (strain ATCC 700721 / MGH 78578): thiG (A6TGP7)
- Klebsiella variicola (strain 342) (Klebsiella pneumoniae): thiG (B5XYE8)
- Legionella pneumophila (strain Corby): thiG (A5IC64)
- Legionella pneumophila (strain Lens): thiG (Q5WWJ5)
- Legionella pneumophila (strain Paris): thiG (Q5X4Z5)
- Macrococcoides caseolyticum (strain JCSC5402) (Macrococcus caseolyticus): thiG (B9E9B4)
- Magnetococcus marinus (strain ATCC BAA-1437 / JCM 17883 / MC-1): thiG (A0L5E8)
- Maricaulis maris (strain MCS10) (Caulobacter maris): thiG (Q0AQ76)
- Marinomonas sp. (strain MWYL1): thiG (A6VXY2)
- Mesorhizobium japonicum (strain LMG 29417 / CECT 9101 / MAFF 303099) (Mesorhizobium loti (strain MAFF 303099)): thiG (Q98AZ6)
- Methylobacillus flagellatus (strain ATCC 51484 / DSM 6875 / VKM B-1610 / KT): thiG (Q1GXY7)
- Methylobacterium nodulans (strain LMG 21967 / CNCM I-2342 / ORS 2060): thiG (B8IPG1)
- Methylobacterium sp. (strain 4-46): thiG (B0UHP4)
- Methylococcus capsulatus (strain ATCC 33009 / NCIMB 11132 / Bath): thiG (Q609Z5)
- Moorella thermoacetica (strain ATCC 39073 / JCM 9320): thiG (Q2RHX4)
- Mycobacterium avium (strain 104): thiG (A0QLT3)
- Mycobacterium bovis (strain ATCC BAA-935 / AF2122/97): thiG (P59948)
- Mycobacterium bovis (strain BCG / Pasteur 1173P2): thiG (A1KFN9)
- Mycobacterium bovis (strain BCG / Tokyo 172 / ATCC 35737 / TMC 1019): thiG (C1AK93)
- Mycobacterium leprae (strain Br4923): thiG (B8ZU92)
- Mycobacterium leprae (strain TN): thiG (Q9ZBL2)
- Mycobacterium marinum (strain ATCC BAA-535 / M): thiG (B2HQ02)
- Mycobacterium tuberculosis (strain ATCC 25177 / H37Ra): thiG (A5TZE3)
- Mycobacterium tuberculosis (strain ATCC 25618 / H37Rv): thiG (P9WG73)
- Mycobacterium tuberculosis (strain CDC 1551 / Oshkosh): thiG (P9WG72)
- Mycobacterium ulcerans (strain Agy99): thiG (A0PRX9)
- Mycolicibacterium paratuberculosis (strain ATCC BAA-968 / K-10) (Mycobacterium paratuberculosis): thiG (Q73T20)
- Mycolicibacterium smegmatis (strain ATCC 700084 / mc(2)155) (Mycobacterium smegmatis): thiG (A0QQL0)
- Myxococcus xanthus (strain DK1622): thiG (Q1D7A6)
- Nautilia profundicola (strain ATCC BAA-1463 / DSM 18972 / AmH): thiG (B9L7B6)
- Neisseria gonorrhoeae (strain ATCC 700825 / FA 1090): thiG (Q5F5C4)
- Neisseria meningitidis serogroup A / serotype 4A (strain DSM 15465 / Z2491): thiG (Q9JWI4)
- Neisseria meningitidis serogroup B (strain ATCC BAA-335 / MC58): thiG (Q9JXF5)
- Neisseria meningitidis serogroup C (strain 053442): thiG (A9M072)
- Neisseria meningitidis serogroup C / serotype 2a (strain ATCC 700532 / DSM 15464 / FAM18): thiG (A1KWF0)
- Nitratiruptor sp. (strain SB155-2): thiG (A6Q1C9)
- Nitrobacter hamburgensis (strain DSM 10229 / NCIMB 13809 / X14): thiG (Q1QJD6)
- Nitrobacter winogradskyi (strain ATCC 25391 / DSM 10237 / CIP 104748 / NCIMB 11846 / Nb-255): thiG (Q3SPS2)
- Nitrosococcus oceani (strain ATCC 19707 / BCRC 17464 / JCM 30415 / NCIMB 11848 / C-107): thiG (Q3JAP1)
- Nitrosomonas europaea (strain ATCC 19718 / CIP 103999 / KCTC 2705 / NBRC 14298): thiG (Q82XI7)
- Nitrosomonas eutropha (strain DSM 101675 / C91 / Nm57): thiG (Q0AJ67)
- Nitrosospira multiformis (strain ATCC 25196 / NCIMB 11849 / C 71): thiG (Q2YCZ2)
- Nocardia farcinica (strain IFM 10152): thiG (Q5YNQ2)
- Nostoc sp. (strain PCC 7120 / SAG 25.82 / UTEX 2576): thiO/thiG (Q8YRC9)
- Novosphingobium aromaticivorans (strain ATCC 700278 / DSM 12444 / CCUG 56034 / CIP 105152 / NBRC 16084 / F199): thiG (Q2G348)
- Oleidesulfovibrio alaskensis (strain ATCC BAA-1058 / DSM 17464 / G20) (Desulfovibrio alaskensis): thiG (Q311P4)
- Paracidovorax citrulli (strain AAC00-1) (Acidovorax citrulli): thiG (A1TRP8)
- Paracoccus denitrificans (strain Pd 1222): thiG (A1AY12)
- Parafrankia sp. (strain EAN1pec): thiG (A8LFH1)
- Paramagnetospirillum magneticum (strain ATCC 700264 / AMB-1) (Magnetospirillum magneticum): thiG (Q2W3R9)
- Parasynechococcus marenigrum (strain WH8102): thiG (Q7UA46)
- Pectobacterium atrosepticum (strain SCRI 1043 / ATCC BAA-672) (Erwinia carotovora subsp. atroseptica): thiG (Q6DAM4)
- Pectobacterium carotovorum subsp. carotovorum (strain PC1): thiG (C6DHS2)
- Pelagibacter ubique (strain HTCC1062): thiG (Q4FMP0)
- Pelodictyon phaeoclathratiforme (strain DSM 5477 / BU-1): thiG (B4SCL0)
- Pelotomaculum thermopropionicum (strain DSM 13744 / JCM 10971 / SI): thiG (A5D4K1)
- Persephonella marina (strain DSM 14350 / EX-H1): thiG (C0QUK5)
- Phaeodactylum tricornutum (strain CCAP 1055/1): thiG (A0T0L1)
- Phenylobacterium zucineum (strain HLK1): thiG (B4RCS1)
- Phocaeicola vulgatus (strain ATCC 8482 / DSM 1447 / JCM 5826 / CCUG 4940 / NBRC 14291 / NCTC 11154) (Bacteroides vulgatus): thiG (A6L646)
- Photobacterium profundum (strain SS9): thiG (Q6LVX7)
- Photorhabdus laumondii subsp. laumondii (strain DSM 15139 / CIP 105565 / TT01) (Photorhabdus luminescens subsp. laumondii): thiG (Q7N966)
- Porphyra purpurea (Red seaweed) (Ulva purpurea): thiG (P51361)
- Porphyromonas gingivalis (strain ATCC 33277 / DSM 20709 / CIP 103683 / JCM 12257 / NCTC 11834 / 2561): thiG (B2RH32)
- Porphyromonas gingivalis (strain ATCC BAA-308 / W83): thiG (Q7MT73)
- Prochlorococcus marinus (strain AS9601): thiG (A2BTP5)
- Prochlorococcus marinus (strain MIT 9215): thiG (A8G7G9)
- Prochlorococcus marinus (strain MIT 9301): thiG (A3PFF2)
- Prochlorococcus marinus (strain MIT 9312): thiG1 (Q317X8)
- Prochlorococcus marinus (strain MIT 9313): thiG (Q7V9A2)
- Prochlorococcus marinus (strain MIT 9515): thiG (A2BZ50)
- Prochlorococcus marinus (strain NATL1A): thiG (A2C5C9)
- Prochlorococcus marinus (strain NATL2A): thiG (Q46IC6)
- Prochlorococcus marinus (strain SARG / CCMP1375 / SS120): thiG (Q7V9K9)
- Prochlorococcus marinus subsp. pastoris (strain CCMP1986 / NIES-2087 / MED4): thiG (Q7UZJ9)
- Proteus mirabilis (strain HI4320): thiG (B4EYU5)
- Pseudoalteromonas translucida (strain TAC 125): thiG (Q3IFN6)
- Pseudomonas aeruginosa (strain ATCC 15692 / DSM 22644 / CIP 104116 / JCM 14847 / LMG 12228 / 1C / PRS 101 / PAO1): thiG (Q9I6B4)
- Pseudomonas aeruginosa (strain LESB58): thiG (B7V3W7)
- Pseudomonas aeruginosa (strain UCBPP-PA14): thiG (Q02U32)
- Pseudomonas entomophila (strain DSM 28517 / CCUG 61470 / CECT 7985 / L48): thiG (Q1IGD3)
- Pseudomonas fluorescens (strain ATCC BAA-477 / NRRL B-23932 / Pf-5): thiG (Q4K4C5)
- Pseudomonas fluorescens (strain Pf0-1): thiG (Q3K587)
- Pseudomonas fluorescens (strain SBW25): thiG (C3K3L7)
- Pseudomonas paraeruginosa (strain DSM 24068 / PA7) (Pseudomonas aeruginosa (strain PA7)): thiG (A6UYJ0)
- Pseudomonas putida (strain ATCC 47054 / DSM 6125 / CFBP 8728 / NCIMB 11950 / KT2440): thiG (Q88CS6)
- Pseudomonas putida (strain ATCC 700007 / DSM 6899 / JCM 31910 / BCRC 17059 / LMG 24140 / F1): thiG (A5WAD7)
- Pseudomonas putida (strain GB-1): thiG (B0KN58)
- Pseudomonas putida (strain W619): thiG (B1J2G8)
- Pseudomonas savastanoi pv. phaseolicola (strain 1448A / Race 6) (Pseudomonas syringae pv. phaseolicola (strain 1448A / Race 6)): thiG (Q48CL9)
- Pseudomonas syringae pv. syringae (strain B728a): thiG (Q4ZM55)
- Pseudomonas syringae pv. tomato (strain ATCC BAA-871 / DC3000): thiG (Q88AF6)
- Psychrobacter arcticus (strain DSM 17307 / VKM B-2377 / 273-4): thiG (Q4FV61)
- Psychrobacter cryohalolentis (strain ATCC BAA-1226 / DSM 17306 / VKM B-2378 / K5): thiG (Q1QE71)
- Pyropia yezoensis (Susabi-nori) (Porphyra yezoensis): thiG (Q1XDC6)
- Ralstonia nicotianae (strain ATCC BAA-1114 / GMI1000) (Ralstonia solanacearum): thiG (Q8Y372)
- Ralstonia pickettii (strain 12J): thiG (B2U764)
- Rhizobium etli (strain ATCC 51251 / DSM 11541 / JCM 21823 / NBRC 15573 / CFN 42): thiG (O34293)
- Rhizobium meliloti (strain 1021) (Ensifer meliloti) (Sinorhizobium meliloti): thiG (P58264)
- Rhizobium rhizogenes (strain K84 / ATCC BAA-868) (Agrobacterium radiobacter): thiG (B9JMX8)
- Rhodopirellula baltica (strain DSM 10527 / NCIMB 13988 / SH1): thiG (Q7US84)
- Rhodopseudomonas palustris (strain ATCC BAA-98 / CGA009): thiG (Q6N3W7)
- Rhodopseudomonas palustris (strain BisA53): thiG (Q07PW9)
- Rhodopseudomonas palustris (strain BisB18): thiG (Q216G8)
- Rhodopseudomonas palustris (strain BisB5): thiG (Q133T5)
- Rhodopseudomonas palustris (strain HaA2): thiG (Q2IYP6)
- Rhodopseudomonas palustris (strain TIE-1): thiG (B3QFS7)
- Rhodospirillum rubrum (strain ATCC 11170 / ATH 1.1.1 / DSM 467 / LMG 4362 / NCIMB 8255 / S1): thiG (Q2RRL3)
- Roseobacter denitrificans (strain ATCC 33942 / OCh 114) (Erythrobacter sp. (strain OCh 114)) (Roseobacter denitrificans): thiG (Q16C60)
- Ruegeria pomeroyi (strain ATCC 700808 / DSM 15171 / DSS-3) (Silicibacter pomeroyi): thiG (Q5LWJ1)
- Salinibacter ruber (strain DSM 13855 / M31): thiG (Q2S371)
- Salinispora arenicola (strain CNS-205): thiG (A8M4E3)
- Salmonella agona (strain SL483): thiG (B5F1H3)
- Salmonella arizonae (strain ATCC BAA-731 / CDC346-86 / RSK2980): thiG (A9MHE0)
- Salmonella choleraesuis (strain SC-B67): thiG (Q57H64)
- Salmonella enteritidis PT4 (strain P125109): thiG (B5QYE5)
- Salmonella gallinarum (strain 287/91 / NCTC 13346): thiG (B5RFJ4)
- Salmonella paratyphi A (strain AKU_12601): thiG (B5BJQ9)
- Salmonella paratyphi A (strain ATCC 9150 / SARB42): thiG (Q5PK87)
- Salmonella paratyphi B (strain ATCC BAA-1250 / SPB7): thiG (A9N0K2)
- Salmonella paratyphi C (strain RKS4594): thiG (C0Q2S2)
- Salmonella schwarzengrund (strain CVM19633): thiG (B4TQK0)
- Salmonella typhi: thiG (Q8Z322)
- Salmonella typhimurium (strain LT2 / SGSC1412 / ATCC 700720): thiG (Q9L9J1)
- Serratia proteamaculans (strain 568): thiG (A8G8F0)
- Shewanella amazonensis (strain ATCC BAA-1098 / SB2B): thiG (A1S6Q5)
- Shewanella baltica (strain OS155 / ATCC BAA-1091): thiG (A3D465)
- Shewanella baltica (strain OS185): thiG (A6WNR8)
- Shewanella baltica (strain OS195): thiG (A9L3J3)
- Shewanella baltica (strain OS223): thiG (B8EA59)
- Shewanella denitrificans (strain OS217 / ATCC BAA-1090 / DSM 15013): thiG (Q12NB8)
- Shewanella frigidimarina (strain NCIMB 400): thiG (Q081M2)
- Shewanella halifaxensis (strain HAW-EB4): thiG (B0TS89)
- Shewanella loihica (strain ATCC BAA-1088 / PV-4): thiG (A3QER0)
- Shewanella oneidensis (strain ATCC 700550 / JCM 31522 / CIP 106686 / LMG 19005 / NCIMB 14063 / MR-1): thiG (Q8EEE1)
- Shewanella pealeana (strain ATCC 700345 / ANG-SQ1): thiG (A8H562)
- Shewanella piezotolerans (strain WP3 / JCM 13877): thiG (B8CNW1)
- Shewanella putrefaciens (strain CN-32 / ATCC BAA-453): thiG (A4Y6R6)
- Shewanella sediminis (strain HAW-EB3): thiG (A8FUV3)
- Shewanella sp. (strain ANA-3): thiG (A0KWK2)
- Shewanella sp. (strain MR-4): thiG (Q0HJ08)
- Shewanella sp. (strain MR-7): thiG (Q0HUX4)
- Shewanella sp. (strain W3-18-1): thiG (A1RJR5)
- Shewanella woodyi (strain ATCC 51908 / MS32): thiG (B1KHI0)
- Shigella boydii serotype 18 (strain CDC 3083-94 / BS512): thiG (B2TWH8)
- Shigella boydii serotype 4 (strain Sb227): thiG (Q31U06)
- Shigella dysenteriae serotype 1 (strain Sd197): thiG (Q32AG3)
- Shigella flexneri: thiG (Q83PC0)
- Shigella sonnei (strain Ss046): thiG (Q3YUZ4)
- Shouchella clausii (strain KSM-K16) (Alkalihalobacillus clausii): thiG (Q5WH85)
- Solibacter usitatus (strain Ellin6076): thiG (Q01NZ1)
- Sorangium cellulosum (strain So ce56) (Polyangium cellulosum (strain So ce56)): thiG (A9EXF3)
- Staphylococcus carnosus (strain TM300): thiG (B9DKG1)
- Staphylococcus epidermidis (strain ATCC 12228 / FDA PCI 1200): thiG (Q8CN30)
- Staphylococcus epidermidis (strain ATCC 35984 / DSM 28319 / BCRC 17069 / CCUG 31568 / BM 3577 / RP62A): thiG (Q5HLB4)
- Staphylococcus haemolyticus (strain JCSC1435): thiG (Q4L904)
- Staphylococcus saprophyticus subsp. saprophyticus (strain ATCC 15305 / DSM 20229 / NCIMB 8711 / NCTC 7292 / S-41): thiG (Q49UF2)
- Stenotrophomonas maltophilia (strain K279a): thiG (B2FSD0)
- Stenotrophomonas maltophilia (strain R551-3): thiG (B4STS6)
- Streptomyces avermitilis (strain ATCC 31267 / DSM 46492 / JCM 5070 / NBRC 14893 / NCIMB 12804 / NRRL 8165 / MA-4680): thiG (Q82AG5)
- Streptomyces coelicolor (strain ATCC BAA-471 / A3(2) / M145): thiG (Q9S2N4)
- Streptomyces griseus subsp. griseus (strain JCM 4626 / CBS 651.72 / NBRC 13350 / KCC S-0626 / ISP 5235): thiG (B1VZU6)
- Stutzerimonas stutzeri (strain A1501) (Pseudomonas stutzeri): thiG (A4VRK5)
- Sulfurihydrogenibium sp. (strain YO3AOP1): thiG (B2V959)
- Sulfurimonas denitrificans (strain ATCC 33889 / DSM 1251) (Thiomicrospira denitrificans (strain ATCC 33889 / DSM 1251)): thiG (Q30U33)
- Synechococcus elongatus (strain ATCC 33912 / PCC 7942 / FACHB-805) (Anacystis nidulans R2): thiG (Q31QR1)
- Synechococcus sp. (strain ATCC 27144 / PCC 6301 / SAUG 1402/1) (Anacystis nidulans): thiG (Q5N3I3)
- Synechococcus sp. (strain CC9605): thiG (Q3ANJ9)
- Synechococcus sp. (strain CC9902): thiG (Q3B0V2)
- Synechococcus sp. (strain WH7803): thiG (A5GHR6)
- Synechocystis sp. (strain ATCC 27184 / PCC 6803 / Kazusa): thiO/thiG (Q55710)
- Syntrophobacter fumaroxidans (strain DSM 10017 / MPOB): thiG (A0LJA4)
- Syntrophotalea carbinolica (strain DSM 2380 / NBRC 103641 / GraBd1) (Pelobacter carbinolicus): thiG1 (Q3A7P5), thiG2 (Q3A6Y9)
- Thalassiosira pseudonana (Marine diatom) (Cyclotella nana): thiG (A0T103)
- Thermobifida fusca (strain YX): thiG (Q47R37)
- Thermodesulfovibrio yellowstonii (strain ATCC 51303 / DSM 11347 / YP87): thiG (B5YJ73)
- Thermosynechococcus vestitus (strain NIES-2133 / IAM M-273 / BP-1): thiG (Q8DMP6)
- Thermus thermophilus (strain ATCC 27634 / DSM 579 / HB8): thiG (Q5SKG7)
- Thermus thermophilus (strain ATCC BAA-163 / DSM 7039 / HB27): thiG (Q72KN9)
- Thioalkalivibrio sulfidiphilus (strain HL-EbGR7): thiG (B8GQT0)
- Thiobacillus denitrificans (strain ATCC 25259 / T1): thiG (Q3SH10)
- Trichodesmium erythraeum (strain IMS101): thiG (Q112X4)
- Trichormus variabilis (strain ATCC 29413 / PCC 7937) (Anabaena variabilis): thiO/thiG (Q3M859)
- Trieres chinensis (Marine centric diatom) (Odontella sinensis): thiG (P49570)
- Variovorax paradoxus (strain S110): thiG (C5CJH0)
- Vesicomyosocius okutanii subsp. Calyptogena okutanii (strain HA): thiG (A5CVZ0)
- Vibrio atlanticus (strain LGP32) (Vibrio splendidus (strain Mel32)): thiG (B7VMV3)
- Vibrio campbellii (strain ATCC BAA-1116): thiG (A7N137)
- Vibrio cholerae serotype O1 (strain ATCC 39315 / El Tor Inaba N16961): thiG (Q9KVS4)
- Vibrio cholerae serotype O1 (strain ATCC 39541 / Classical Ogawa 395 / O395): thiG (A5F4E2)
- Vibrio cholerae serotype O1 (strain M66-2): thiG (C3LPQ7)
- Vibrio parahaemolyticus serotype O3:K6 (strain RIMD 2210633): thiG (Q87KF4)
- Vibrio vulnificus (strain CMCP6): thiG (Q8DDL8)
- Vibrio vulnificus (strain YJ016): thiG (Q7MGM7)
- Wigglesworthia glossinidia brevipalpis: thiG (Q8D249)
- Wolinella succinogenes (strain ATCC 29543 / DSM 1740 / CCUG 13145 / JCM 31913 / LMG 7466 / NCTC 11488 / FDC 602W) (Vibrio succinogenes): thiG (Q7M9F6)
- Xanthomonas campestris pv. campestris (strain 8004): thiG (Q4UXY4)
- Xanthomonas campestris pv. campestris (strain ATCC 33913 / DSM 3586 / NCPPB 528 / LMG 568 / P 25): thiG (Q8P632)
- Xanthomonas campestris pv. campestris (strain B100): thiG (B0RPJ1)
- Xanthomonas citri pv. citri (strain 306): thiG (Q8PHF5)
- Xanthomonas euvesicatoria pv. vesicatoria (strain 85-10) (Xanthomonas campestris pv. vesicatoria): thiG (Q3BQ15)
- Xanthomonas oryzae pv. oryzae (strain KACC10331 / KXO85): thiG (Q5GXE5)
- Xanthomonas oryzae pv. oryzae (strain MAFF 311018): thiG (Q2P0J5)
- Xanthomonas oryzae pv. oryzae (strain PXO99A): thiG (B2SWK7)
- Xylella fastidiosa (strain 9a5c): thiG (Q9PF95)
- Xylella fastidiosa (strain Temecula1 / ATCC 700964): thiG (Q87AE8)
- Yersinia enterocolitica serotype O:8 / biotype 1B (strain NCTC 13174 / 8081): thiG (A1JII4)
- Yersinia pestis: thiG (Q8ZAP9)
- Yersinia pestis bv. Antiqua (strain Antiqua): thiG (Q1C1U5)
- Yersinia pestis bv. Antiqua (strain Nepal516): thiG (Q1CN74)
- Yersinia pseudotuberculosis serotype I (strain IP32953): thiG (Q66FP9)
- Yersinia pseudotuberculosis serotype IB (strain PB1/+): thiG (B2K116)
- Yersinia pseudotuberculosis serotype O:1b (strain IP 31758): thiG (A7FNH9)
- Yersinia pseudotuberculosis serotype O:3 (strain YPIII): thiG (B1JJK2)
- Zymomonas mobilis subsp. mobilis (strain ATCC 31821 / ZM4 / CP4): thiG (Q5NPJ8)

This is EC 2.8.1.10, thiazole synthase.
Class: Transferases (EC 2.-.-.-) > Transferring sulfur-containing groups (EC 2.8.-.-) > Sulfurtransferases (EC 2.8.1.-)
Comments:
- H2S can provide the sulfur in vitro.
- Part of the pathway for thiamine biosynthesis.
